Molecular mechanism of inducing cognitive impairment in OSA patients through intermittent hypoxia (IH)
Summary of drug therapy to treat cognitive impairment-induced obstructive sleep apnea. Daqiang He, et al. Front Cell Neurosci. 2023;17(117573):1222626. PMC10507626, F2

The molecular mechanism of inducing cognitive impairment in OSA patients through intermittent hypoxia (IH). IH increases reactive oxygen species (ROS) production and the nucleotide-binding domain-like receptor protein 3 (NLRP3) inflammasomes, triggering the inflammatory response and releasing inflammatory cytokines (IL-1β, IL-6, TNF-α) by activating the nuclear factor kappa B (NF-κB) signaling pathway. ROS overproduction induces apoptosis by causing mitochondrial damage and endoplasmic reticulum (ER) stress. Additionally, ROS overproduction induces the production of hypoxia-inducible factor-1α (HIF 1α) and beta-secretase 1 (BACE1). HIF-1α downregulates the N-methyl d-aspartate receptor (NMDAR) and BACE1, generating amyloid β (Aβ). Finally, the inflammatory cytokines aggravate neuronal axons, leading to synaptic damage. Blocking arrow indicated the molecular target by current therapeutic drugs.

Text mining of the figure suggests these Homo sapiens genes: NLRP3, MYD88, BACE1
